Organism: Homo sapiens

Regulation collected from pathway and interaction resources:
Binding partners, no direction known: MAGEA6 [HuRI, IntAct; PMID 25416956, 32296183]; RBL2 [HINT, IntAct; PMID 17531812, 33961781]; TEX11 [HPRD, SPIKE; PMID 16189514]

Intercellular roles and location: intracellular

Target: LIN37
Identifier: Q96GY3
Protein name: Protein lin-37 homolog